LEF1 (lymphoid enhancer-binding factor 1)
Signalling relations curated in SPIKE. Organism: Homo sapiens.

Member of: LEF/TCFs (family)
Upstream: MYC activates (+) LEF1 by transcription regulation. MYC putative target genes [Zeller 2006, PMID 17093053]
Upstream: CK2 activates (+) LEF1 by phosphorylation [Hammerlein 2005, PMID 15747065]
Upstream: CSNK1A1 inhibits (-) LEF1 by phosphorylation [Hammerlein 2005, PMID 15747065]
Upstream: NLK inhibits (-) LEF1 by phosphorylation [Ishitani 2003, PMID 12556497]
Upstream: PIAS4 inhibits (-) LEF1 by sumoylation. Seemingly it depends on the cell type
used293 and HeLa cells and noted that the repression was not observed in fibroblastic cells, suggesting that the regulation of transcription
factor activity by PIASy is cell type-specific Genes Dev. 15:3088. [Sachdev 2001, PMID 11731474]
Upstream: DACT1 inhibits (-) LEF1. Zebrafish [Gao 2008, PMID 18936100]
Downstream: LEF1 activates (+) FAIM2 by transcription regulation [Bucan 2010, PMID 20336373]
Interacts with: PIAS4 [PMID 11731474]; NLK [PMID 12556497]; KPNA1 (IP) [PMID 16713569]; CTNNB1 (Y2H) [PMID 17143293]; NOTCH1 (IP) [PMID 11604490, 16713569]; SUMO1 [PMID 11731474]; TLE1 (Y2H) [PMID 17145710]; SUMO2 [PMID 11731474]; SMAD4 [PMID 10890911]; SMAD3 [PMID 10890911]; SMAD2 [PMID 10890911]